Organism: Homo sapiens
Source: miRTarBase
Content: experimentally tested microRNA to target interactions; genes are those of the organism named

Weak evidence from HITS-CLIP, PMID 19536157 (4):
NOA1, NPAS1, PHF12, SLC4A2

Weak evidence from HITS-CLIP, PMID 21572407 (2):
- SLC16A10 (solute carrier family 16 member 10)
- XPO5 (exportin 5)

Weak evidence from HITS-CLIP, PMID 23313552 (6):
- BTG1 (BTG anti-proliferation factor 1)
- IL6R (interleukin 6 receptor)
- KIAA1143 (KIAA1143)
- LACTB (lactamase beta)
- MRPS25 (mitochondrial ribosomal protein S25)
- SLC6A4 (solute carrier family 6 member 4)

Weak evidence from HITS-CLIP, PMID 23824327 (21):
BACH2, BDP1, CEP43, CEP89, CKAP4, DRAXIN, GLUL, IBA57, LAX1, LY6G6E, MIS18A, NHLRC2, PANK3, PIKFYVE, SEMA3E, SMOC2, TACO1, TCERG1, TECPR1, VPS8, ZNF483

Weak evidence from HITS-CLIP, PMID 28735896 (2):
RGS2, UQCRFS1

Weak evidence from PAR-CLIP, PMID 21572407 (15):
CREBZF, CRK, G3BP1, GPC4, HIF1A, LCOR, NUMB, PLIN5, PNRC2, RUFY2, SLC25A45, SLC35F5, SRSF9, TMEM63A, ZBTB24

Weak evidence from PAR-CLIP, PMID 22012620 (6):
- CYP27C1 (cytochrome P450 family 27 subfamily C member 1)
- ESYT2 (extended synaptotagmin 2)
- MLEC (malectin)
- MPDU1 (mannose-P-dolichol utilization defect 1)
- SNRPD3 (small nuclear ribonucleoprotein D3 polypeptide)
- UBE2D4 (ubiquitin conjugating enzyme E2 D4)

Weak evidence from PAR-CLIP, PMID 22100165 (4):
RMND5A, LINC00598, HSD17B12, SRSF11

Weak evidence from PAR-CLIP, PMID 22291592 (1):
PADI2

Weak evidence from PAR-CLIP, PMID 23446348 (5):
TCF7L2, SFTPB, GHITM, RAB11B, ID2

Weak evidence from PAR-CLIP, PMID 23592263 (14):
- ENPP5 (ectonucleotide pyrophosphatase/phosphodiesterase family member 5)
- RNF111 (ring finger protein 111)
- VGLL4 (vestigial like family member 4)
- RAB5B (RAB5B, member RAS oncogene family)
- MTRF1L (mitochondrial translation release factor 1 like)
- COPS7B (COP9 signalosome subunit 7B)
- TMPPE (transmembrane protein with metallophosphoesterase domain)
- THBS1 (thrombospondin 1)
- POFUT1 (protein O-fucosyltransferase 1)
- THEM6 (thioesterase superfamily member 6)
- RXRB (retinoid X receptor beta)
- HBP1 (HMG-box transcription factor 1)
- ACBD3 (acyl-CoA binding domain containing 3)
- RNF38 (ring finger protein 38)

Weak evidence from PAR-CLIP, PMID 24398324 (1):
- TP53INP1 (tumor protein p53 inducible nuclear protein 1)

Weak evidence from PAR-CLIP, PMID 26701625 (13):
SOCS7, KCNH2, NCS1, PHF1, PDP1, CRP, HMGA2, PPL, LRRC58, ZNF221, ABL1, PLCG1, RALBP1

Weak evidence from PAR-CLIP, PMID 27292025 (7):
CDKN1A COTL1 LRPAP1 MTX3 OSTM1 PPIA TOR4A

microRNA: hsa-miR-4418
